Salvia miltiorrhiza Bunge root in the treatment of myocardial fibrosis: research progress and challenges
Salvia miltiorrhiza Bunge root in the treatment of myocardial fibrosis: research progress and challenges. Qianrong Li, et al. Front Pharmacol. 2025;16(NA). PMC11994599, F7

Salvia miltiorrhiza Bunge and its active metabolites regulate TGF-β/Smad signaling pathway to prevent MF

Automatic matches of the figure's words to Homo sapiens gene names (unchecked): SMAD2, SMAD3, SMAD7, SMAD4, MMP2, MMP9, SMAD9, SMAD5, SMAD1
